Curated chemical-gene interactions, Comparative Toxicogenomics Database
Organism: Rattus norvegicus

Interactions in context:
- the compound results in increased activity of [KCNQ1 protein binds to KCNE1 protein] (PMID 16945016)

Compound: L 364373 (MeSH C113498)
